Caption: The Regulation of tumors on Peripheral Platelets. a, Paracrine pathway for platelet increase. b, Tumor cells induce platelets to endocytose proteins and RNA, as well as RNA splicing, through the secretion of vesicles and tumor factors. c, An increase in the amino acid metabolite pathway for platelets. d, Tumors induce platelet activation to form platelet thrombi by secreting tissue factors, ADP, and IgG, thereby consuming platelets. e, The process by which tumor cells cause an increase in MPV through paracrine pathways. f, The process by which increased platelets produce more CD40L and promote inflammatory responses, and under inflammation, the increased degradation of large platelets leads to a decrease in MPV; g: The process by which the tumor microenvironment directly causes a decrease in MPV
Paper: Tumor-mediated remote regulation of peripheral blood platelets. Ruohao Wu, et al. Cell Biol Toxicol. 2025 Dec 20;42(1). PMC12799753, F1
Pathway figure: Regulation of tumors on Peripheral Platelets
